Pathway figure: YAP/TAZ Signaling Pathway in the Tumor Microenvironment and Carcinogenesis: Current Knowledge and Therapeutic Promises
Paper: The YAP/TAZ Signaling Pathway in the Tumor Microenvironment and Carcinogenesis: Current Knowledge and Therapeutic Promises. Ángel Ortega, et al. Int J Mol Sci. 2022 Jan;23(1):430. PMC8745604, F1
Automatic matches of the figure's words to Homo sapiens gene names (unchecked): ME1, NF2, SAV1

Caption: Representation of the Hippo signaling pathway in humans. When the Hippo pathway is active (A), multiple signals stimulate the upstream components, which are NF2 and Mel. Subsequently, MST 1/2 protein and its substrate, LATS 1/2, are activated through phosphorylation processes and phosphorylate YAP/TAZ, which interacts with the 14-3-3 protein. Phosphorylation causes their cytoplasmic retention and generates ubiquitination processes mediated by proteasome degradation. When the Hippo pathway (B) is inactive, YAP/TAZ that are not phosphorylated translocate into the nucleus and form a transcription factor complex by binding to TEAD. This pathway regulates the transcription of genes involved in abnormal multiplication, chemoresistance and metastasis. YAP: Yes-associated protein; TAZ: Transcriptional coactivator with PDZ-binding motif; NF2: Neurofibrominin 2; MST: Mammalian sterile 20-like kinase; LATS: large tumor suppressor kinase; SAV1: Protein salvador homolog 1; MOB1: Mps1-binder-related; TEAD: Transcriptional enhanced associate domain.
